Curated chemical-gene interactions, Comparative Toxicogenomics Database
Organism: organism not stated

The compound binds to protein:
- BCHE (PMID 34532215)

Compound: erysodine (MeSH C097135)
